LINC02482 (Homo sapiens): relations recorded in Comparative Toxicogenomics Database

LINC02482 is affected by N-methyl-4-phenylpyridinium [PMID 24810058]; diuron [PMID 35967413]; sodium arsenite [PMID 34032870].